metoprine
Mus musculus, Comparative Toxicogenomics Database, MeSH C006308

Metoprine results in decreased activity of protein:
- Hnmt (PMID 10869801)

Effects on cell and tissue processes:
- metoprine results in increased negative regulation of hh target transcription factor activity, in NIH 3T3 Cells (PMID 30818834)
